Adenosylcobalamin biosynthesis in Syntrophus aciditrophicus (strain SB)

Class: Cofactor biosynthesis

Member: Cobalt import ATP-binding protein CbiO, gene cbiO (SYNAS_30950), UniProt Q2LY16, EC 7.-.-.-
  Location: Cell inner membrane; Peripheral membrane protein
  Function: Part of the energy-coupling factor (ECF) transporter complex CbiMNOQ involved in cobalt import. Presumably responsible for energy coupling to the transport system.
  Evidence for the pathway: by sequence model
